Organism: Aliivibrio fischeri (strain MJ11) (Vibrio fischeri)

Member: 3-hydroxydecanoyl-[acyl-carrier-protein] dehydratase, gene fabA (VFMJ11_1370), UniProt B5FE24, EC 4.2.1.59, 5.3.3.14
  a (3R)-hydroxyacyl-[ACP] = a (2E)-enoyl-[ACP] + H2O [RHEA:13097]
  (3R)-hydroxydecanoyl-[ACP] = (2E)-decenoyl-[ACP] + H2O [RHEA:41860]
  (2E)-decenoyl-[ACP] = (3Z)-decenoyl-[ACP] [RHEA:23568]
  Location: Cytoplasm
  Evidence for the pathway: by sequence model
Member: Enoyl-[acyl-carrier-protein] reductase [NADH], gene fabV (VFMJ11_0926), UniProt B5FCI7, EC 1.3.1.9
  a 2,3-saturated acyl-[ACP] + NAD(+) = a (2E)-enoyl-[ACP] + NADH + H(+) [RHEA:10240]
  Evidence for the pathway: by sequence model

Pathway: fatty acid biosynthesis (lipid metabolism) in Aliivibrio fischeri (strain MJ11) (Vibrio fischeri).
